LMO2: innate immunity interactions
Curated in InnateDB. Organism: Homo sapiens.

- AES interacts with LMO2 (physical association). two hybrid, PMID 25416956
- GATA3 interacts with LMO2 (physical association). affinity chromatography technology, PMID 9819382; pull down, PMID 9020185
- LMO2 interacts with IRF1 (physical association; LMO2 dna). chromatin immunoprecipitation assay, B cell, plasmacytoma cell line, PMID 20421211
- LMO2 interacts with IRF8 (physical association; LMO2 dna). chromatin immunoprecipitation assay, B cell, Burkitt lymphoma cell line, PMID 22096565
- LMO2 interacts with PRDM1 (physical association; LMO2 dna). chromatin immunoprecipitation assay, B cell, plasmacytoma cell line, PMID 20421211
- LMO2 interacts with RELA (physical association). pull down, epithelial cell, embryonic kidney cell line, PMID 21988832; affinity chromatography technology, PMID 21988832
- TRIM23 interacts with LMO2 (physical association). two hybrid, PMID 25416956